Pathway figure: Positive feedback loops of amyloid B hypothesis of Alzheimer’s disease in connection with disturbance of the kynurenine pathway
Paper: Are Kynurenines Accomplices or Principal Villains in Dementia? Maintenance of Kynurenine Metabolism. Masaru Tanaka, et al. Molecules. 2020 Feb;25(3):564. PMC7036975, F1

Caption: Positive feedback loops of amyloid β hypothesis of Alzheimer’s disease in connection with disturbance of the kynurenine pathway. The amyloid beta (Aβ) cascade, inflammation, tau phosphorylation, and neuroplasticity hypotheses lie in one downward cascade, and the glutamate and calcium hypotheses lie in another branched downward cascade of pathological events leading to dementia. Positive feedback loops are located between inflammation and increased Aβ accumulation, between increased oxidative stress and increased Aβ accumulation, and increased glutamate and decreased cadherin 1 CDh1). Kynurenine (KYN) pathway enzymes are activated by inflammation: the tryptophan dioxygenase (TDO) by the glucocorticoid stress hormone, cortisol and indolamine-2,3-dioxygenase (IDO1) by pro-inflammatory cytokines, interferon (IFN)-α, interleukin (IL)-1β, IFN-γ, and tumor necrosis factor (TNF)-α. IFN-γ also activates formamidase and kynurenine-3-monooxygenase (KMO) in human microglia and macrophages. KYN pathway metabolites, 3-hydroxykynurenine (3-HK) and quinolinic acid (QUIN) are highly reactive free radicals. In addition, QUIN is an N-methyl-d-aspartate receptor (NMDAR) agonist, causing excitotoxicity. Thus, disturbance of the KYN pathway potentiates inflammation, oxidative free radical attack, and excitotoxic glutamate production (partly adopted from Doig, 2018).
